L-methionine biosynthesis via de novo pathway in Gillisella ampelina (strain ATCC BAA-846 / DSM 112012 / S4) (Agrobacterium vitis)

Class: Amino-acid biosynthesis

Sub-pathway: O-acetyl-L-homoserine from L-homoserine
Step 1 of 1: Homoserine O-acetyltransferase, gene metAA (Avi_4253), UniProt B9JUF7, EC 2.3.1.31
  L-homoserine + acetyl-CoA = O-acetyl-L-homoserine + CoA [RHEA:13701]
  Location: Cytoplasm
  Evidence for the pathway: by sequence model
